Target: BAIAP3
Organism: Homo sapiens
Identifier: O94812
Protein name: BAI1-associated protein 3

Regulation collected from pathway and interaction resources:
Transcription factors without a cited paper, each induces transcription of BAIAP3: WT1 [TFactS]
hsa-miR-1972 targets the mRNA of BAIAP3 [miRTarBase; PMID 33561007]
Binding partners, no direction known: ADGRB1 [HPRD, Lit-BM-17; PMID 9790924]

Intercellular roles and location: intracellular, plasma membrane